Automatic matches of the figure's words to Homo sapiens gene names (unchecked): SMO, GLI2, GLI3, SUFU, BOC

Caption: HH signaling pathway during development. (a) In the absence of HH ligands, PTCH blocks ciliary localization of SMO and the GLI repressor form (mainly GLI3 repressor form [GLI3R]) suppresses induction of GLI target gene expression. (b) In the presence of HH ligands, the HH pathway is activated. Binding of HH ligand to PTCH prevents PTCH inhibition of SMO, and SMO is free to translocate into primary cilia and is fully activated. SMO then activates the GLI family, mainly GLI2. GLI2 upregulates expression of GLI1 as well as GLI target genes. GLI1 is also activated downstream of SMO. Activated GLI2 (GLI2A) and GLI1 further upregulate expression of various GLI target genes.
Paper: The Hedgehog Signaling Networks in Lung Cancer: The Mechanisms and Roles in Tumor Progression and Implications for Cancer Therapy. Yoshinori Abe, et al. Biomed Res Int. 2016;2016:7969286. PMC5220431, F2
Pathway figure: HH signaling pathway during development
